Organism: Homo sapiens
Source: CORUM
Cell line: HEK-293T cells
Purification: fluorescent resonance energy transfer
Reference: PMID 31901203

Subunits (2):
- MTNR1A (melatonin receptor 1A): Melatonin receptor type 1A
- ADRA1A (adrenoceptor alpha 1A): Alpha-1A adrenergic receptor

Complex: ADRA1A-MTNR1A complex
Alpha1-adreno- and melatonin receptors form functional complexes in which the C-terminal tail of the adrenoceptor plays a role. Activation of alpha1-adrenoceptors in these complexes did not lead to cytosolic Ca2+ increases, suggesting Gs instead of Gq coupling is involved (PMID: 31901203).
Synonyms: ADRA1A-MT1 complex
Functions: G protein-coupled receptor signaling pathway; adrenergic receptor signaling pathway
Disease: The number of the alpha1-adreno- and melatonin receptor heterocomplexes significantly decreased in models of glaucoma and, importantly, in human samples from glaucoma patients. This has led to hypothesize that melatonin, a hypotensive agent, plus blockade of alpha1-adrenoceptors could normalize pressure in glaucoma. Co-instillation of melatonin and prazosin, an alpha1-adrenoceptor antagonist, resulted in long-term decreases in intraocular pressure (IOP) in a well-established animal model of glaucoma (PMID: 31901203).
